a cis-delta9-3-oxo-C28:1-[acp] (cpd28467) in ModelSEED biochemistry

formula C42H76N3O10PR2S, charge 0; SMILES *[NH2+][C@@H](COP(=O)([O-])OCC(C)(C)[C@@H](O)C(=O)NCCC(=O)NCCSC(=O)CC(=O)CCCCC/C=C\CCCCCCCCCCCCCCCCCC)C(*)=O

Synonyms: a (9Z)-3-oxooctacos-9-enoyl-[acp]; cis-delta9-3-oxo-montanoyl-ACPs

MetaCyc cis-delta9-3-oxo-montanoyl-ACPs

Formed in:
- Malonyl-acyl-carrierprotein- + a cis-delta7-C26:1-[acp] <=> CO2 + Holo-ACP-Synthases + a cis-delta9-3-oxo-C28:1-[acp] (rxn26591, EC 2.3.1.41)
- Malonyl-acyl-carrierprotein- + a cis-delta7-C26:1-[acp] <=> CO2 + ACP + a cis-delta9-3-oxo-C28:1-[acp] (rxn41675)
Consumed in:
- NADPH + H+ + a cis-delta9-3-oxo-C28:1-[acp] <=> NADP + a cis-delta9-3-hydroxyC28:1-[acp] (rxn26594, EC 1.1.1.100)